Organism: Homo sapiens
Source: CORUM
Purification: coimmunoprecipitation
Reference: PMID 22203679

Subunits (2):
- HNRNPD (heterogeneous nuclear ribonucleoprotein D): Heterogeneous nuclear ribonucleoprotein D0
- ZFP36 (ZFP36 zinc finger CCCH-type): mRNA decay activator protein ZFP36

Complex: AUF1(p45)-ZFP36 complex
AUF1p45, but not AUF1p37, increased TTP binding affinity for RNA ~5-fold. These data suggest that certain isoforms of AUF1 can serve as “co-activators” of TTP family protein binding to RNA (PMID:22203679)
Synonyms: AUF1(isoform p45)-TTP complex
Functions: regulation of RNA binding
